Relations of Homo sapiens UBR5 in Comparative Toxicogenomics Database, through Pathway Commons
Gene-to-gene relations here were derived automatically, often by joining two papers through a shared chemical. They need not mean that one gene acts on the other.

UBR5 has its expression controlled by NOG [PMID 27188386]; PIK3CA [PMID 20453058].
UBR5 has its state changed by AQP7 [PMID 11972053, 32406909]; AQP9 [PMID 11972053, 19341753, 32406909]; AS3MT [PMID 28537708, 32406909]; CTSL [PMID 23968587, 32406909]; GSTO1 [PMID 16930657, 32406909]; PNP [PMID 12928150, 19248796, 32406909]; SLCO1B1 [PMID 16479312, 32406909].
UBR5 is affected by 2,3,7,8-tetrachlorodibenzodioxine [PMID 20106945, 21632981, 33387578]; 2,4,6-tribromophenol [PMID 31675489]; 2,4-dibromophenyl 2,4,6-tribromophenyl ether [PMID 31675489]; 3,3',5,5'-tetrabromobisphenol A [PMID 31675489]; CGP 52608 [PMID 28238834]; N(alpha)-methyl-L-tryptophan [PMID 31054353]; arsenite(3-) [PMID 32406909]; benzene [PMID 19162166]; benzo[a]pyrene [PMID 20064835, 22228805]; bisphenol A [PMID 31675489, 32145629]; caffeine [PMID 35688186]; carbamazepine [PMID 25979313]; cisplatin [PMID 27392435]; copper(II) chloride [PMID 17211630]; coumarin [PMID 35688186]; decabromodiphenyl ether [PMID 31675489]; dorsomorphin [PMID 27188386]; ethyl methanesulfonate [PMID 23649840]; hydrogen peroxide [PMID 18951874, 21179406]; indometacin [PMID 16984733]; ivermectin [PMID 32959892]; methyl methanesulfonate [PMID 23649840]; paracetamol [PMID 21420995]; phenylmercury acetate [PMID 26272509, 27188386]; ribonucleotide.
UBR5 is affected by tamoxifen [PMID 14699072]; trichostatin A [PMID 24935251, 27188386, 28542535]; valproic acid [PMID 24935251, 25979313].
UBR5 is in a complex with G3BP1; RORA.